XTP/dITP diphosphatase
Rhea reaction RHEA:28610 (part 2 of 2)

Enzyme classification: EC 3.6.1.66, XTP/dITP diphosphatase; EC 3.6.1.9, nucleotide diphosphatase
Equation: XTP + H2O = XMP + diphosphate + H(+)
Left side:
- XTP [XTP(4−)]: CHEBI:61314; formula C10H11N4O15P3, charge -4; SMILES O=c1[nH]c(=O)c2ncn([C@@H]3O[C@H](COP(=O)([O-])OP(=O)([O-])OP(=O)([O-])[O-])[C@@H](O)[C@H]3O)c2[nH]1
- H2O [water]: CHEBI:15377; formula H2O, charge 0; SMILES O
Right side:
- XMP [5'-xanthylate(2−)]: CHEBI:57464; formula C10H11N4O9P, charge -2; SMILES O=c1[nH]c(=O)c2ncn([C@@H]3O[C@H](COP(=O)([O-])[O-])[C@@H](O)[C@H]3O)c2[nH]1
- diphosphate [diphosphate(3−)]: CHEBI:33019; formula HO7P2, charge -3; SMILES O=P([O-])([O-])OP(=O)([O-])O
- H(+) [hydron]: CHEBI:15378; formula H, charge 1; SMILES [H+]
Reaction SMILES (left to right): O=C1NC(=O)C2=C(N1)N([C@@H]1O[C@H](COP(=O)([O-])OP(=O)([O-])OP(=O)([O-])[O-])[C@@H](O)[C@H]1O)C=N2.[H]O[H]>>O=C1NC(=O)C2=C(N1)N([C@@H]1O[C@H](COP(=O)([O-])[O-])[C@@H](O)[C@H]1O)C=N2.O=P([O-])([O-])OP(=O)([O-])O.[H+]
Status: approved, chemically balanced.
Gene Ontology function: GO:0036222 XTP diphosphatase activity
Cross-references: Reactome R-HSA-2509831.6; EcoCyc RXN0-1603; MetaCyc RXN0-1603; KEGG R02720
Specific form of: a ribonucleoside 5'-triphosphate + H2O = a ribonucleoside 5'-phosphate + diphosphate + H(+) (RHEA:23996)

- Leptospira biflexa serovar Patoc (strain Patoc 1 / Ames): LBF_2585, dITP/XTP pyrophosphatase (B0SE38; by sequence model)
- Leptospira interrogans serogroup Icterohaemorrhagiae serovar Lai (strain 56601): LA_3666, dITP/XTP pyrophosphatase (Q8F031; by sequence model)
- Leptospira interrogans serogroup Icterohaemorrhagiae serovar copenhageni (strain Fiocruz L1-130): LIC_10549, dITP/XTP pyrophosphatase (Q72UV8; by sequence model)
- Leptothrix cholodnii (strain ATCC 51168 / LMG 8142 / SP-6) (Leptothrix discophora (strain SP-6)): Lcho_0704, dITP/XTP pyrophosphatase (B1Y0J8; by sequence model)
- Leuconostoc mesenteroides subsp. mesenteroides (strain ATCC 8293 / DSM 20343 / BCRC 11652 / CCM 1803 / JCM 6124 / NCDO 523 / NBRC 100496 / NCIMB 8023 / NCTC 12954 / NRRL B-1118 / 37Y): LEUM_0610, dITP/XTP pyrophosphatase (Q03YJ8; by sequence model)
- Listeria innocua serovar 6a (strain ATCC BAA-680 / CLIP 11262): lin1202, dITP/XTP pyrophosphatase (Q92CH0; by sequence model)
- Listeria monocytogenes serotype 4b (strain F2365): LMOf2365_1248, dITP/XTP pyrophosphatase (Q720J0; by sequence model)
- Listeria monocytogenes serovar 1/2a (strain ATCC BAA-679 / EGD-e): lmo1239, dITP/XTP pyrophosphatase (Q8Y7N5; by sequence model)
- Malacoplasma penetrans (strain HF-2) (Mycoplasma penetrans): MYPE5240, dITP/XTP pyrophosphatase (Q8EVN6; by sequence model)
- Mannheimia succiniciproducens (strain KCTC 0769BP / MBEL55E): MS1747, dITP/XTP pyrophosphatase (Q65RQ6; by sequence model)
- Mesorhizobium japonicum (strain LMG 29417 / CECT 9101 / MAFF 303099) (Mesorhizobium loti (strain MAFF 303099)): mlr4626, dITP/XTP pyrophosphatase (Q98DN4; by sequence model)
- Methanopyrus kandleri (strain AV19 / DSM 6324 / JCM 9639 / NBRC 100938): MK1594, dITP/XTP pyrophosphatase (Q8TV07; by sequence model)
- Methanosarcina acetivorans (strain ATCC 35395 / DSM 2834 / JCM 12185 / C2A): MA_3706, dITP/XTP pyrophosphatase (Q8TJS1; by sequence model)
- Methanosarcina mazei (strain ATCC BAA-159 / DSM 3647 / Goe1 / Go1 / JCM 11833 / OCM 88) (Methanosarcina frisia): MM_0603, dITP/XTP pyrophosphatase (Q8PZ91; by sequence model)
- Methanothermobacter marburgensis (strain ATCC BAA-927 / DSM 2133 / JCM 14651 / NBRC 100331 / OCM 82 / Marburg) (Methanobacterium thermoautotrophicum): MTBMA_c00120, dITP/XTP pyrophosphatase (D9PYS9; by sequence model)
- Methylacidiphilum infernorum (isolate V4) (Methylokorus infernorum (strain V4)): Minf_1117, dITP/XTP pyrophosphatase (B3DV19; by sequence model)
- Methylibium petroleiphilum (strain ATCC BAA-1232 / LMG 22953 / PM1): Mpe_A2704, dITP/XTP pyrophosphatase (A2SJB9; by sequence model)
- Methylococcus capsulatus (strain ATCC 33009 / NCIMB 11132 / Bath): MCA3023, dITP/XTP pyrophosphatase (Q602P0; by sequence model)
- Micromonas commoda (Picoplanktonic green alga): MICPUN_61716, Inosine triphosphate pyrophosphatase (C1FI13; physiological direction left-to-right; by sequence model)
- Monosiga brevicollis (Choanoflagellate): 13033, Inosine triphosphate pyrophosphatase (A9VE54; physiological direction left-to-right; by sequence model)
- Mus musculus (Mouse): Itpa, Inosine triphosphate pyrophosphatase (Q9D892; physiological direction left-to-right; by sequence model)
- Mycobacterium bovis (strain ATCC BAA-935 / AF2122/97): BQ2027_MB1376, dITP/XTP pyrophosphatase (P64308; by sequence model)
- Mycobacterium leprae (strain TN): ML1175, dITP/XTP pyrophosphatase (P52063; by sequence model)
- Mycobacterium tuberculosis (strain ATCC 25618 / H37Rv): Rv1341, dITP/XTP pyrophosphatase (P9WMR7; by sequence model)
- Mycobacterium tuberculosis (strain CDC 1551 / Oshkosh): MT1382, dITP/XTP pyrophosphatase (P9WMR6; by sequence model)
- Mycobacteroides abscessus (strain ATCC 19977 / DSM 44196 / CCUG 20993 / CIP 104536 / JCM 13569 / NCTC 13031 / TMC 1543 / L948) (Mycobacterium abscessus): MAB_1485, dITP/XTP pyrophosphatase (B1MLZ4; by sequence model)
- Mycolicibacterium paratuberculosis (strain ATCC BAA-968 / K-10) (Mycobacterium paratuberculosis): MAP_2420c, dITP/XTP pyrophosphatase (Q73X89; by sequence model)
- Mycoplasma mycoides subsp. mycoides SC (strain CCUG 32753 / NCTC 10114 / PG1): MSC_0616, dITP/XTP pyrophosphatase (Q6MT00; by sequence model)
- Mycosarcoma maydis (Corn smut fungus) (Ustilago maydis): UMAG_02007, Inosine triphosphate pyrophosphatase (Q4PD06; physiological direction left-to-right; by sequence model)
- Natranaerobius thermophilus (strain ATCC BAA-1301 / DSM 18059 / JW/NM-WN-LF): Nther_1950, dITP/XTP pyrophosphatase (B2A6I7; by sequence model)
- Nautilia profundicola (strain ATCC BAA-1463 / DSM 18972 / AmH): NAMH_1434, dITP/XTP pyrophosphatase (B9L638; by sequence model)
- Neisseria meningitidis serogroup A / serotype 4A (strain DSM 15465 / Z2491): NMA0849, dITP/XTP pyrophosphatase (Q9JVG5; by sequence model)
- Neisseria meningitidis serogroup B (strain ATCC BAA-335 / MC58): NMB0639, dITP/XTP pyrophosphatase (Q9K0G6; by sequence model)
- Nematostella vectensis (Starlet sea anemone): v1g163483, Inosine triphosphate pyrophosphatase (A7RWC9; physiological direction left-to-right; by sequence model)
- Neurospora crassa (strain ATCC 24698 / 74-OR23-1A / CBS 708.71 / DSM 1257 / FGSC 987): B20D17.150, Inosine triphosphate pyrophosphatase (Q1K4R6; physiological direction left-to-right; by sequence model)
- Nitratidesulfovibrio vulgaris (strain ATCC 29579 / DSM 644 / CCUG 34227 / NCIMB 8303 / VKM B-1760 / Hildenborough) (Desulfovibrio vulgaris): DVU_3154, dITP/XTP pyrophosphatase (Q726F4; by sequence model)
- Nitratiruptor sp. (strain SB155-2): NIS_1630, dITP/XTP pyrophosphatase (A6Q5H7; by sequence model)
- Nitrosomonas europaea (strain ATCC 19718 / CIP 103999 / KCTC 2705 / NBRC 14298): NE0277, dITP/XTP pyrophosphatase (Q82XJ3; by sequence model)
- Nocardia farcinica (strain IFM 10152): NFA_10960, dITP/XTP pyrophosphatase (Q5Z0V0; by sequence model)
- Nostoc sp. (strain PCC 7120 / SAG 25.82 / UTEX 2576): all5088, dITP/XTP pyrophosphatase (Q8YM52; by sequence model)
- Oceanobacillus iheyensis (strain DSM 14371 / CIP 107618 / JCM 11309 / KCTC 3954 / HTE831): OB2105, dITP/XTP pyrophosphatase (Q8EPJ6; by sequence model)
- Opitutus terrae (strain DSM 11246 / JCM 15787 / PB90-1): Oter_3653, dITP/XTP pyrophosphatase (B1ZXD5; by sequence model)
- Oryza sativa subsp. indica (Rice): OsI_33887, Inosine triphosphate pyrophosphatase (B8BH95; physiological direction left-to-right; by sequence model)
- Oryza sativa subsp. japonica (Rice): Os10g0457500, Inosine triphosphate pyrophosphatase (Q7XDP2; physiological direction left-to-right; by sequence model)
- Parabacteroides distasonis (strain ATCC 8503 / DSM 20701 / CIP 104284 / JCM 5825 / NCTC 11152): BDI_3010, dITP/XTP pyrophosphatase (A6LGA4; by sequence model)
- Paracidovorax citrulli (strain AAC00-1) (Acidovorax citrulli): Aave_3578, dITP/XTP pyrophosphatase (A1TT41; by sequence model)
- Parastagonospora nodorum (strain SN15 / ATCC MYA-4574 / FGSC 10173) (Glume blotch fungus) (Phaeosphaeria nodorum): SNOG_09421, Inosine triphosphate pyrophosphatase (Q0UFP3; physiological direction left-to-right; by sequence model)
- Parasynechococcus marenigrum (strain WH8102): SYNW0234, dITP/XTP pyrophosphatase (Q7U9M0; by sequence model)
- Pasteurella multocida (strain Pm70): PM1666, dITP/XTP pyrophosphatase (Q9CKF5; by sequence model)
- Pectobacterium atrosepticum (strain SCRI 1043 / ATCC BAA-672) (Erwinia carotovora subsp. atroseptica): ECA3631, dITP/XTP pyrophosphatase (Q6D117; by sequence model)
- Pediculus humanus subsp. corporis (Body louse): Phum_PHUM462900, Inosine triphosphate pyrophosphatase (E0VVF6; physiological direction left-to-right; by sequence model)
- Photobacterium profundum (strain SS9): PBPRA3148, dITP/XTP pyrophosphatase (Q6LML4; by sequence model)
- Photorhabdus laumondii subsp. laumondii (strain DSM 15139 / CIP 105565 / TT01) (Photorhabdus luminescens subsp. laumondii): plu1177, dITP/XTP pyrophosphatase (Q7N7H2; by sequence model)
- Phytophthora infestans (strain T30-4) (Potato late blight agent): PITG_03601, Inosine triphosphate pyrophosphatase (D0MY11; physiological direction left-to-right; by sequence model)
- Picrophilus torridus (strain ATCC 700027 / DSM 9790 / JCM 10055 / NBRC 100828 / KAW 2/3): PTO0588, dITP/XTP pyrophosphatase (Q6L1H9; by sequence model)
- Plasmodium falciparum (isolate 3D7): MAL7P1.110, Inosine triphosphate pyrophosphatase (Q8IBP3; physiological direction left-to-right; by sequence model)
- Podospora anserina (strain S / ATCC MYA-4624 / DSM 980 / FGSC 10383) (Pleurage anserina): Pa_2_5430, Inosine triphosphate pyrophosphatase (B2B5Q3; physiological direction left-to-right; by sequence model)
- Polaromonas naphthalenivorans (strain CJ2): Pnap_0815, dITP/XTP pyrophosphatase (A1VKF6; by sequence model)
- Porphyromonas gingivalis (strain ATCC BAA-308 / W83): PG_1603, dITP/XTP pyrophosphatase (Q7MUC6; by sequence model)
- Prochlorococcus marinus (strain MIT 9313): PMT_1872, dITP/XTP pyrophosphatase (Q7V4S3; by sequence model)
- Prochlorococcus marinus (strain NATL1A): NATL1_03591, dITP/XTP pyrophosphatase (A2C0B3; by sequence model)
- Prochlorococcus marinus (strain NATL2A): PMN2A_1645, dITP/XTP pyrophosphatase (Q46H95; by sequence model)
- Prochlorococcus marinus (strain SARG / CCMP1375 / SS120): Pro_0311, dITP/XTP pyrophosphatase (Q7VDQ7; by sequence model)
- Prochlorococcus marinus subsp. pastoris (strain CCMP1986 / NIES-2087 / MED4): PMM0279, dITP/XTP pyrophosphatase (Q7V316; by sequence model)
- Protochlamydia amoebophila (strain UWE25): pc0085, dITP/XTP pyrophosphatase (Q6MF40; by sequence model)
- Pseudomonas aeruginosa (strain ATCC 15692 / DSM 22644 / CIP 104116 / JCM 14847 / LMG 12228 / 1C / PRS 101 / PAO1): PA0387, dITP/XTP pyrophosphatase (Q9I6A8; by sequence model)
- Pseudomonas putida (strain ATCC 47054 / DSM 6125 / CFBP 8728 / NCIMB 11950 / KT2440): PP_5100, dITP/XTP pyrophosphatase (Q88CT0; by sequence model)
- Pseudomonas syringae pv. tomato (strain ATCC BAA-871 / DC3000): PSPTO_5051, dITP/XTP pyrophosphatase (Q87V88; by sequence model)
- Puccinia graminis f. sp. tritici (strain CRL 75-36-700-3 / race SCCL) (Black stem rust fungus): PGTG_06893, Inosine triphosphate pyrophosphatase (E3KAB5; physiological direction left-to-right; by sequence model)
- Pyricularia oryzae (strain 70-15 / ATCC MYA-4617 / FGSC 8958) (Rice blast fungus) (Magnaporthe oryzae): MGG_06911, Inosine triphosphate pyrophosphatase (A4R1J6; physiological direction left-to-right; by sequence model)
- Pyrobaculum aerophilum (strain ATCC 51768 / DSM 7523 / JCM 9630 / CIP 104966 / NBRC 100827 / IM2): PAE2365, dITP/XTP pyrophosphatase (Q8ZVB5; by sequence model)
- Pyrococcus furiosus (strain ATCC 43587 / DSM 3638 / JCM 8422 / Vc1): PF0249, dITP/XTP pyrophosphatase (Q8U446; by sequence model)
- Pyrococcus horikoshii (strain ATCC 700860 / DSM 12428 / JCM 9974 / NBRC 100139 / OT-3): PH1917, dITP/XTP pyrophosphatase (O59580; by sequence model)
- Ralstonia nicotianae (strain ATCC BAA-1114 / GMI1000) (Ralstonia solanacearum): RSc2160, dITP/XTP pyrophosphatase (Q8XXF4; by sequence model)
- Rattus norvegicus (Rat): Itpa, Inosine triphosphate pyrophosphatase (D3ZW55; physiological direction left-to-right; by sequence model)
- Rhizobium meliloti (strain 1021) (Ensifer meliloti) (Sinorhizobium meliloti): R00374, dITP/XTP pyrophosphatase (Q92SK4; by sequence model)
- Rhodopirellula baltica (strain DSM 10527 / NCIMB 13988 / SH1): RB5134, dITP/XTP pyrophosphatase (Q7UGM3; by sequence model)
- Rhodopseudomonas palustris (strain ATCC BAA-98 / CGA009): RPA0328, dITP/XTP pyrophosphatase (Q6NCY9; by sequence model)
- Rhodospirillum centenum (strain ATCC 51521 / SW): RC1_2961, dITP/XTP pyrophosphatase (B6IVK5; by sequence model)
- Rhodospirillum rubrum (strain ATCC 11170 / ATH 1.1.1 / DSM 467 / LMG 4362 / NCIMB 8255 / S1): Rru_A3640, dITP/XTP pyrophosphatase (Q2RN61; by sequence model)
- Ruegeria pomeroyi (strain ATCC 700808 / DSM 15171 / DSS-3) (Silicibacter pomeroyi): SPO0007, dITP/XTP pyrophosphatase (Q5LWF7; by sequence model)
- Saccharolobus solfataricus (strain ATCC 35092 / DSM 1617 / JCM 11322 / P2) (Sulfolobus solfataricus): SSO0432, dITP/XTP pyrophosphatase (Q97ZZ0; by sequence model)
- Saccharomyces cerevisiae (strain ATCC 204508 / S288c) (Baker's yeast): HAM1, Inosine triphosphate pyrophosphatase (P47119; physiological direction left-to-right; by sequence model)
- Salmonella paratyphi A (strain ATCC 9150 / SARB42): rdgB, dITP/XTP pyrophosphatase (Q5PMK9; by sequence model)
- Salmonella typhi: rdgB, dITP/XTP pyrophosphatase (Q8Z3U6; by sequence model)
- Salmonella typhimurium (strain LT2 / SGSC1412 / ATCC 700720): rdgB, dITP/XTP pyrophosphatase (Q8ZM45; by sequence model)
- Scheffersomyces stipitis (strain ATCC 58785 / CBS 6054 / NBRC 10063 / NRRL Y-11545) (Yeast) (Pichia stipitis): HAM1, Inosine triphosphate pyrophosphatase (A3LVK6; physiological direction left-to-right; by sequence model)
- Schizosaccharomyces pombe (strain 972 / ATCC 24843) (Fission yeast): SPCC830.10, Inosine triphosphate pyrophosphatase (Q9UU89; physiological direction left-to-right; by sequence model)
- Shewanella oneidensis (strain ATCC 700550 / JCM 31522 / CIP 106686 / LMG 19005 / NCIMB 14063 / MR-1): SO_3358, dITP/XTP pyrophosphatase (Q8EBY7; by sequence model)
- Shigella flexneri: rdgB, dITP/XTP pyrophosphatase (Q83JS0; by sequence model)
- Shouchella clausii (strain KSM-K16) (Alkalihalobacillus clausii): ABC2651, dITP/XTP pyrophosphatase (Q5WEM4; by sequence model)
- Sorghum bicolor (Sorghum) (Sorghum vulgare): Sb01g020160, Inosine triphosphate pyrophosphatase (C5WZH0; physiological direction left-to-right; by sequence model)
- Staphylococcus aureus (strain COL): SACOL1162, dITP/XTP pyrophosphatase (Q5HGT2; by sequence model)
- Staphylococcus aureus (strain MRSA252): SAR1124, dITP/XTP pyrophosphatase (Q6GHT4; by sequence model)
- Staphylococcus aureus (strain MSSA476): SAS1085, dITP/XTP pyrophosphatase (Q6GA63; by sequence model)
- Staphylococcus aureus (strain MW2): MW1034, dITP/XTP pyrophosphatase (P58995; by sequence model)
- Staphylococcus aureus (strain Mu50 / ATCC 700699): SAV1152, dITP/XTP pyrophosphatase (P64309; by sequence model)
- Staphylococcus aureus (strain N315): SA0998, dITP/XTP pyrophosphatase (P99094; by sequence model)
- Staphylococcus epidermidis (strain ATCC 12228 / FDA PCI 1200): SE_0844, dITP/XTP pyrophosphatase (Q8CSY5; by sequence model)
- Staphylococcus epidermidis (strain ATCC 35984 / DSM 28319 / BCRC 17069 / CCUG 31568 / BM 3577 / RP62A): SERP0734, dITP/XTP pyrophosphatase (Q5HQ23; by sequence model)
- Streptococcus agalactiae serotype III (strain NEM316): gbs1648, dITP/XTP pyrophosphatase (Q8E3V8; by sequence model)
- Streptococcus agalactiae serotype V (strain ATCC BAA-611 / 2603 V/R): SAG1599, dITP/XTP pyrophosphatase (Q8DY93; by sequence model)
- Streptococcus mutans serotype c (strain ATCC 700610 / UA159): SMU_1717c, dITP/XTP pyrophosphatase (Q8DSQ6; by sequence model)
- Streptococcus pneumoniae (strain ATCC BAA-255 / R6): spr1695, dITP/XTP pyrophosphatase (P64311; by sequence model)
- Streptococcus pneumoniae serotype 4 (strain ATCC BAA-334 / TIGR4): SP_1880, dITP/XTP pyrophosphatase (P64310; by sequence model)
- Streptococcus pyogenes serotype M1: SPy_0362, dITP/XTP pyrophosphatase (Q9A1B6; by sequence model)
- Streptococcus pyogenes serotype M18 (strain MGAS8232): spyM18_0412, dITP/XTP pyrophosphatase (Q8P2D2; by sequence model)
- Streptococcus pyogenes serotype M3 (strain ATCC BAA-595 / MGAS315): SpyM3_0263, dITP/XTP pyrophosphatase (P0DB58; by sequence model)
- Streptococcus pyogenes serotype M3 (strain SSI-1): SPs1596, dITP/XTP pyrophosphatase (P0DB59; by sequence model)
- Streptococcus pyogenes serotype M6 (strain ATCC BAA-946 / MGAS10394): M6_Spy0330, dITP/XTP pyrophosphatase (Q5XDP8; by sequence model)
- Streptococcus thermophilus (strain ATCC BAA-250 / LMG 18311): stu0256, dITP/XTP pyrophosphatase (Q5M626; by sequence model)
- Streptococcus thermophilus (strain CNRZ 1066): str0256, dITP/XTP pyrophosphatase (Q5M1I4; by sequence model)
- Streptomyces avermitilis (strain ATCC 31267 / DSM 46492 / JCM 5070 / NBRC 14893 / NCIMB 12804 / NRRL 8165 / MA-4680): SAV_5172, dITP/XTP pyrophosphatase (Q82D15; by sequence model)
- Streptomyces coelicolor (strain ATCC BAA-471 / A3(2) / M145): SCO2902, dITP/XTP pyrophosphatase (Q9S2H9; by sequence model)
- Sulfurihydrogenibium sp. (strain YO3AOP1): SYO3AOP1_0682, dITP/XTP pyrophosphatase (B2V8P5; by sequence model)
- Sulfurimonas denitrificans (strain ATCC 33889 / DSM 1251) (Thiomicrospira denitrificans (strain ATCC 33889 / DSM 1251)): Suden_0071, dITP/XTP pyrophosphatase (Q30UH9; by sequence model)
- Sulfurovum sp. (strain NBC37-1): SUN_0168, dITP/XTP pyrophosphatase (A6Q6L9; by sequence model)
- Symbiobacterium thermophilum (strain DSM 24528 / JCM 14929 / IAM 14863 / T): STH344, dITP/XTP pyrophosphatase (Q67SL4; by sequence model)
- Synechococcus sp. (strain CC9311): sync_0272, dITP/XTP pyrophosphatase (Q0IDG4; by sequence model)
- Synechocystis sp. (strain ATCC 27184 / PCC 6803 / Kazusa): slr0402, dITP/XTP pyrophosphatase (P74432; by sequence model)
- Syntrophobacter fumaroxidans (strain DSM 10017 / MPOB): Sfum_0691, dITP/XTP pyrophosphatase (A0LG38; by sequence model)
- Syntrophotalea carbinolica (strain DSM 2380 / NBRC 103641 / GraBd1) (Pelobacter carbinolicus): Pcar_2029, dITP/XTP pyrophosphatase (Q3A2Y7; by sequence model)
- Thermoanaerobacter pseudethanolicus (strain ATCC 33223 / 39E) (Clostridium thermohydrosulfuricum): Teth39_1682, dITP/XTP pyrophosphatase (B0KBM4; by sequence model)
- Thermoanaerobacter sp. (strain X514): Teth514_0552, dITP/XTP pyrophosphatase (B0K3T5; by sequence model)
- Thermococcus kodakarensis (strain ATCC BAA-918 / JCM 12380 / KOD1) (Pyrococcus kodakaraensis (strain KOD1)): TK2111, dITP/XTP pyrophosphatase (Q5JEX8; by sequence model)
- Thermodesulfovibrio yellowstonii (strain ATCC 51303 / DSM 11347 / YP87): THEYE_A1837, dITP/XTP pyrophosphatase (B5YHP2; by sequence model)
- Thermoplasma acidophilum (strain ATCC 25905 / DSM 1728 / JCM 9062 / NBRC 15155 / AMRC-C165): Ta0325, dITP/XTP pyrophosphatase (Q9HLA4; by sequence model)
- Thermosynechococcus vestitus (strain NIES-2133 / IAM M-273 / BP-1): tll1797, dITP/XTP pyrophosphatase (Q8DHZ6; by sequence model)
- Thermotoga maritima (strain ATCC 43589 / DSM 3109 / JCM 10099 / NBRC 100826 / MSB8): TM_0159, dITP/XTP pyrophosphatase (Q9WY06; by sequence model)
- Thermotoga petrophila (strain ATCC BAA-488 / DSM 13995 / JCM 10881 / RKU-1): Tpet_0766, dITP/XTP pyrophosphatase (A5IKR2; by sequence model)
- Thermus thermophilus (strain ATCC 27634 / DSM 579 / HB8): TTHA1654, dITP/XTP pyrophosphatase (Q5SHS6; by sequence model)
- Thermus thermophilus (strain ATCC BAA-163 / DSM 7039 / HB27): TT_C1290, dITP/XTP pyrophosphatase (Q72I42; by sequence model)
- Thioalkalivibrio sulfidiphilus (strain HL-EbGR7): Tgr7_2961, dITP/XTP pyrophosphatase (B8GPB3; by sequence model)
- Treponema denticola (strain ATCC 35405 / DSM 14222 / CIP 103919 / JCM 8153 / KCTC 15104): TDE_2271, dITP/XTP pyrophosphatase (Q73KE7; by sequence model)
- Treponema pallidum (strain DSM 117211 / Nichols): TP_0438, dITP/XTP pyrophosphatase (O83452; by sequence model)
- Treponema pallidum subsp. pallidum (strain SS14): TPASS_0438, dITP/XTP pyrophosphatase (B2S334; by sequence model)
- Tropheryma whipplei (strain TW08/27) (Whipple's bacillus): TW639, dITP/XTP pyrophosphatase (Q83HF7; by sequence model)
- Tropheryma whipplei (strain Twist) (Whipple's bacillus): TWT_621, dITP/XTP pyrophosphatase (Q83FT2; by sequence model)
- Trypanosoma cruzi (strain CL Brener): Tc00.1047053504103.6, Inosine triphosphate pyrophosphatase 1 (Q4DBX5; physiological direction left-to-right; by sequence model); Tc00.1047053508307.184, Inosine triphosphate pyrophosphatase 2 (Q4DRX4; physiological direction left-to-right; by sequence model)
- Tuber melanosporum (strain Mel28) (Perigord black truffle): GSTUM_00005907001, Inosine triphosphate pyrophosphatase (D5GCI8; physiological direction left-to-right; by sequence model)
- Verminephrobacter eiseniae (strain EF01-2): Veis_4156, dITP/XTP pyrophosphatase (A1WQF4; by sequence model)
- Vibrio cholerae serotype O1 (strain ATCC 39315 / El Tor Inaba N16961): VC_0456, dITP/XTP pyrophosphatase (Q9KUQ9; by sequence model)
- Vibrio parahaemolyticus serotype O3:K6 (strain RIMD 2210633): VP2621, dITP/XTP pyrophosphatase (Q87LJ1; by sequence model)
- Vibrio vulnificus (strain CMCP6): VV1_1520, dITP/XTP pyrophosphatase (Q8DCB9; by sequence model)
- Vibrio vulnificus (strain YJ016): VV2879, dITP/XTP pyrophosphatase (Q7MHJ0; by sequence model)
- Vitis vinifera (Grape): VIT_05s0051g00580, Inosine triphosphate pyrophosphatase (F6HS55; physiological direction left-to-right; by sequence model)
- Wigglesworthia glossinidia brevipalpis: WIGBR0780, dITP/XTP pyrophosphatase (Q8D3C3; by sequence model)
- Wolinella succinogenes (strain ATCC 29543 / DSM 1740 / CCUG 13145 / JCM 31913 / LMG 7466 / NCTC 11488 / FDC 602W) (Vibrio succinogenes): WS1795, dITP/XTP pyrophosphatase (Q7MR19; by sequence model)
- Xanthomonas campestris pv. campestris (strain 8004): XC_0962, dITP/XTP pyrophosphatase (Q4UY37; by sequence model)
- Xanthomonas campestris pv. campestris (strain ATCC 33913 / DSM 3586 / NCPPB 528 / LMG 568 / P 25): XCC3253, dITP/XTP pyrophosphatase (Q8P5T3; by sequence model)
- Xanthomonas citri pv. citri (strain 306): XAC3399, dITP/XTP pyrophosphatase (Q8PH61; by sequence model)
- Xanthomonas oryzae pv. oryzae (strain KACC10331 / KXO85): XOO1141, dITP/XTP pyrophosphatase (Q5H3S6; by sequence model)
- Xenopus laevis (African clawed frog): itpa, Inosine triphosphate pyrophosphatase (Q2NLA8; physiological direction left-to-right; by sequence model)
- Xylella fastidiosa (strain 9a5c): XF_1506, dITP/XTP pyrophosphatase (Q9PD73; by sequence model)
- Xylella fastidiosa (strain Temecula1 / ATCC 700964): PD_0723, dITP/XTP pyrophosphatase (Q87DG2; by sequence model)
- Yarrowia lipolytica (strain CLIB 122 / E 150) (Yeast) (Candida lipolytica): HAM1, Inosine triphosphate pyrophosphatase (Q6CDL9; physiological direction left-to-right; by sequence model)
- Yersinia pestis: YPO0945, dITP/XTP pyrophosphatase (Q8ZHF4; by sequence model)
- Yersinia pseudotuberculosis serotype I (strain IP32953): YPTB3217, dITP/XTP pyrophosphatase (Q666N1; by sequence model)
- Zea mays (Maize): Inosine triphosphate pyrophosphatase (B6TNW8; physiological direction left-to-right; by sequence model)
- Zymomonas mobilis subsp. mobilis (strain ATCC 31821 / ZM4 / CP4): ZMO0013, dITP/XTP pyrophosphatase (Q5NRL7; by sequence model)

Literature: PMID:12297000, PMID:10404228, PMID:17976651, PMID:11452035, PMID:12218018
